Curated chemical-gene interactions, Comparative Toxicogenomics Database
Organism: Periplaneta americana

Interactions in context:
- anethole promotes the reaction [OAMB protein results in increased transport of the compound] (PMID 15986384)
- cinnamyl alcohol promotes the reaction [OAMB protein results in increased transport of the compound] (PMID 15986384)
- Eugenol promotes the reaction [OAMB protein results in increased transport of the compound] (PMID 15986384)
- OAMB protein results in increased transport of the compound (PMID 15986384)

Compound: Calcium (MeSH D002118)
